Pathway figure: Experimental workflow of the N-terminomics/TAILS protocol using dimethylation isotopic labeling in a cancer mouse model treated with a protease inhibitor or a vehicle control
Paper: The Pharmacological TAILS of Matrix Metalloproteinases and Their Inhibitors. Nabangshu Das, et al. Pharmaceuticals (Basel). 2021 Jan;14(1):31. PMC7823758, F2

Caption: Experimental workflow of the N-terminomics/TAILS protocol using dimethylation isotopic labeling in a cancer mouse model treated with a protease inhibitor or a vehicle control. Tumors are lysed, reduced and alkylated before being isotopically labeled with light (+28 Da) or deuterated (+34 Da) formaldehyde. Proteins are then digested with trypsin and a pre-enrichment TAILS sample is collected. The remaining peptides are subjected to the TAILS polymer and N-termini are added to a size exclusion filter. Samples are subjected to liquid chromatography and tandem mass spectrometry (LC-MS/MS). The proteomics data is analyzed by bioinformatics software (e.g., MaxQuant). Data interpretation is analyzed with pathway enrichment tools (Metascape, STRING) or protease analysis software (TopFIND).
